An overview of pharmacological activities of baicalin and its aglycone baicalein: New insights into molecular mechanisms and signaling pathways
An overview of pharmacological activities of baicalin and its aglycone baicalein: New insights into molecular mechanisms and signaling pathways . Zhihua Hu, et al. Iran J Basic Med Sci. 2022 Jan;25(1):14-26. PMC9118284, F2

Effect and mechanism of baicalin and baicalein for inflammation-related ailments via inflammation-related signaling pathways are shown. Baicalin/baicalein effectively inhibited inflammation through NF-κB and inflammasome pathway

Possible Homo sapiens genes, matched automatically to the figure's text: TRADD, TLR2, TIRAP, NLRP3, IL1B, MT-CO2, MMP9, MMP2
